Nogapendekin alfa (USAN/INN)
KEGG drug D11821

Properties:
* Formula: C558H888N142O185S7
* Exact mass: 12762.2488
* Mol weight: 12770.33
* Type: Peptide
* Sequence: NWVNVISDLK KIEDLIQSMH IDATLYTESD VHPSCKVTAM KCFLLELQVI SLESGDASIH DTVENLIILA NDSLSSNGNV TESGCKECEE LEEKNIKEFL QSFVHIVQMF INTS (Disulfide brige: 35-85, 42-88)

Efficacy:
* Antineoplastic

Targets:
* IL15RA (CD215)

Pathways of the targets:
* Cytokine-cytokine receptor interaction (hsa04060)
* JAK-STAT signaling pathway (hsa04630)
* Intestinal immune network for IgA production (hsa04672)
* Pathways in cancer (hsa05200)

Classification:
* Target-based classification of drugs > Signaling molecules and receptors > Cytokine receptors > Interleukin receptors > IL15RA (CD215)

Comment:
* Interleukin 15 (IL15) isoform
* Product (mixture): D12888<US>

Cross-references:
* PubChem: 405226686
